SHH signaling pathway components that have been employed in the production of genetically engineered mouse models
Genetically Engineered Mouse Models of Brain Cancer and the Promise of Preclinical Testing. Jason T Huse, et al. Brain Pathol. 2009 Jan;19(1):132-143. PMC2659383, F3

SHH signaling pathway components that have been employed in the production of genetically engineered mouse models. Oncogenes are shown in green, and tumor suppressors are shown in red. Examples of pharmaceutical agents are shown in italicized blue with their targets indicated.

Automatic matches of the figure's words to Homo sapiens gene names (unchecked): SHH, SMO, SUFU, MYC
